RBM17: innate immunity interactions
Curated in InnateDB. Organism: Homo sapiens.

RBM17 interacts with ELAVL1 (physical association). anti bait coimmunoprecipitation, epithelial cell, cervical cancer cell line, PMID 19322201
ZRSR2 interacts with RBM17 (physical association). anti tag coimmunoprecipitation, epithelial cell, embryonic kidney cell line, PMID 26186194